tRNA Charging in Escherichia coli 536
Subsystem of iECP_1309, a genome-scale metabolic model of Escherichia coli 536. It holds 22 reactions and 23 genes.

1. Alanyl-tRNA synthetase (ALATRS), EC 6.1.1.7
   L-Alanine + ATP + TRNA(Ala) → L-Alanyl-tRNA(Ala) + AMP + Diphosphate  (cytosol)
   Genes: ECP_2657

2. Aspartyl-tRNA synthetase (ASPTRS), EC 6.1.1.12, 6.1.1.23
   L-Aspartate + ATP + TRNA(Asp) → AMP + L-Aspartyl-tRNA(Asp) + Diphosphate  (cytosol)
   Genes: ECP_1810

3. Cysteinyl-tRNA synthetase (CYSTRS), EC 6.1.1.16, 6.1.1.15
   ATP + L-Cysteine + TRNA(Cys) → AMP + L-Cysteinyl-tRNA(Cys) + Diphosphate  (cytosol)
   Genes: ECP_0587

4. Arginyl-tRNA synthetase (ARGTRS), EC 6.1.1.19
   L-Arginine + ATP + TRNA(Arg) → AMP + L-Arginyl-tRNA(Arg) + Diphosphate  (cytosol)
   Genes: ECP_1822

5. Asparaginyl-tRNA synthetase (ASNTRS), EC 6.1.1.22
   L-Asparagine + ATP + TRNA Asn → AMP + L-Asparaginyl-tRNA(Asn) + Diphosphate  (cytosol)
   Genes: ECP_0941

6. Glutaminyl-tRNA synthetase (GLNTRS), EC 6.1.1.18
   ATP + L-Glutamine + TRNA(Gln) → AMP + L-Glutaminyl-tRNA(Gln) + Diphosphate  (cytosol)
   Genes: ECP_0700

7. Glycyl-tRNA synthetase (GLYTRS), EC 6.1.1.14
   ATP + Glycine + TRNA(Gly) → AMP + Glycyl-tRNA(Gly) + Diphosphate  (cytosol)
   Genes: ECP_3661 and ECP_3662

8. Histidyl-tRNA synthetase (HISTRS), EC 6.1.1.21
   ATP + L-Histidine + TRNA(His) → AMP + L-Histidyl-tRNA(His) + Diphosphate  (cytosol)
   Genes: ECP_2519

9. Isoleucyl-tRNA synthetase (ILETRS), EC 6.1.1.5
   ATP + L-Isoleucine + TRNA(Ile) → AMP + L-Isoleucyl-tRNA(Ile) + Diphosphate  (cytosol)
   Genes: ECP_0024

10. Leucyl-tRNA synthetase (LEUTRS), EC 6.1.1.4
   ATP + L-Leucine + TRNA(Leu) → AMP + L-Leucyl-tRNA(Leu) + Diphosphate  (cytosol)
   Genes: ECP_0672

11. Lysyl-tRNA synthetase (LYSTRS), EC 6.1.1.6
   ATP + L-Lysine + TRNA(Lys) → AMP + L-Lysine-tRNA (Lys) + Diphosphate  (cytosol)
   Genes: ECP_2883

12. Phenylalanyl-tRNA synthetase (PHETRS), EC 6.1.1.20
   ATP + L-Phenylalanine + TRNA(Phe) → AMP + L-Phenylalanyl-tRNA(Phe) + Diphosphate  (cytosol)
   Genes: ECP_1661 and ECP_1662

13. Methionyl-tRNA synthetase (METTRS), EC 6.1.1.10
   ATP + L-Methionine + TRNA(Met) → AMP + L-Methionyl-tRNA (Met) + Diphosphate  (cytosol)
   Genes: ECP_2152

14. Methionyl-tRNA formyltransferase (FMETTRS), EC 2.1.2.9
   10-Formyltetrahydrofolate + L-Methionyl-tRNA (Met) → N-Formylmethionyl-tRNA + H+ + 5,6,7,8-Tetrahydrofolate  (cytosol)
   Genes: ECP_3375

15. Prolyl-tRNA synthetase (PROTRS), EC 6.1.1.15
   ATP + L-Proline + TRNA(Pro) → AMP + Diphosphate + L-Prolyl-tRNA(Pro)  (cytosol)
   Genes: ECP_0204

16. Seryl-tRNA synthetase (SERTRS), EC 6.1.1.11
   ATP + L-Serine + TRNA(Ser) → AMP + Diphosphate + L-Seryl-tRNA(Ser)  (cytosol)
   Genes: ECP_0907

17. Seryl-tRNA synthetase (selenocystein) (SERTRS2), EC 6.1.1.11
   ATP + L-Serine + TRNA(SeCys) → AMP + Diphosphate + L-Seryl-tRNA(Sec)  (cytosol)
   Genes: ECP_0907

18. Selenocysteine synthase (SELCYSS), EC 2.9.1.1
   Selenophosphate + L-Seryl-tRNA(Sec) → H+ + Phosphate + L-Selenocysteinyl-tRNA(Sec)  (cytosol)
   Genes: ECP_3693

19. Threonyl-tRNA synthetase (THRTRS), EC 6.1.1.3
   ATP + L-Threonine + TRNA(Thr) → AMP + Diphosphate + L-Threonyl-tRNA(Thr)  (cytosol)
   Genes: ECP_1666

20. Tyrosyl-tRNA synthetase (TYRTRS), EC 6.1.1.1
   ATP + TRNA(Tyr) + L-Tyrosine → AMP + Diphosphate + L-Tyrosyl-tRNA(Tyr)  (cytosol)
   Genes: tyrS

21. Tryptophanyl-tRNA synthetase (TRPTRS), EC 6.1.1.2
   ATP + TRNA(Trp) + L-Tryptophan → AMP + Diphosphate + L-Tryptophanyl-tRNA(Trp)  (cytosol)
   Genes: ECP_3469

22. Valyl-tRNA synthetase (VALTRS), EC 6.1.1.9
   ATP + TRNA(Val) + L-Valine → AMP + Diphosphate + L-Valyl-tRNA(Val)  (cytosol)
   Genes: ECP_4507